A microbial biotransformation rule
Aerobic Likelihood: Neutral
EAWAG-BBD Reaction(s):
- 5-Chloro-4-hydroxy-2-oxopentanate (OC(CCl)CC(=O)C([O-])=O) => Chloroacetaldehyde + Pyruvate (CC(=O)C([O-])=O); catalysed by 5-Chloro-4-hydroxy-2-oxopentanate aldolase (EC 4.1.3.-); reference: Arensdorf JJ, Focht DD. Appl Environ Microbiol (1995) 61(2): 443-7.
- 2,4-Dihydroxy-hept-trans-2-ene-1,7-dioate (OC(CCC([O-])=O)\C=C(\O)C([O-])=O) => Succinic semialdehyde ([O-]C(=O)CCC=O) + Pyruvate (CC(=O)C([O-])=O); catalysed by 2,4-dihydroxyhept-2-ene-1,7-dioic acid aldolase (EC 4.1.3.-); reference: Stringfellow JM, Turpin B, Cooper RA. Gene (1995) 166(1): 73-6.
- (2Z)-2,4-Dihydroxydec-2-enedioate (OC(CCCCCC([O-])=O)\C=C(\O)C([O-])=O) => Pyruvate (CC(=O)C([O-])=O) + 7-Oxoheptanoate ([O-]C(=O)CCCCCC=O); catalysed by (2Z)-2,4-dihydroxydec-2-enedioate aldolase (EC 4.1.3.-); rule bt0044: Enol to Keto; reference: Hernaez MJ, Floriano B, Rios JJ, Santero E. Appl Environ Microbiol (2002) 68(10): 4841-6.
- 4-Hydroxy-2-oxohexanoate (CCC(O)CC(=O)C([O-])=O) => Pyruvate (CC(=O)C([O-])=O) + Propanal (CCC=O) + H+; catalysed by 4-hydroxy-2-oxovalerate aldolase (EC 4.1.3.39); reference: Platt A, Shingler V, Taylor SC, Williams PA. Microbiology (1995) 141 ( Pt 9): 2223-33.
- 4-Hydroxy-2-oxovalerate (CC(O)CC(=O)C([O-])=O) => Acetaldehyde + Pyruvate (CC(=O)C([O-])=O); catalysed by 4-hydroxy-2-oxovalerate aldolase (EC 4.1.3.39); reference: Lau PC, Bergeron H, Labbe D, Wang Y, Brousseau R, Gibson DT. Gene (1994) 146(1): 7-13.
Comments:
Rule will produce cis products in rings with double bonds. This rule is part of the lower extradiol ring cleavage super rule.
Similarities:
bt0427: 3-Hydroxy-3-alkylcarboxylate --> Acetate + Ketone

Rule bt0043: 2-Oxo-4-hydroxycarboxylate -> Aldehyde + Pyruvate.